L-fucose metabolism in Haemophilus influenzae (strain 86-028NP)

Class: Carbohydrate metabolism

Member: L-fucose mutarotase, gene fucU (NTHI0867), UniProt Q4QMI4, EC 5.1.3.29
  alpha-L-fucose = beta-L-fucose [RHEA:25580]
  Location: Cytoplasm
  Evidence for the pathway: by sequence model
